# Lysine-specific permease (lysP, PA4628)

Organism: Pseudomonas aeruginosa PAO1
Location: Cell inner membrane; Multi-pass membrane protein
General function: Involved in transport
Specific function: Permease that is involved in the transport across the cytoplasmic membrane of lysine

## Reactions
L-lysine[periplasm] + H+[periplasm] => L-lysine[cytosol] + H+[cytosol]

## Metabolites
Hydrogen ion; L-Lysine

## Gene Ontology
Component: cell part; integral to membrane; intrinsic to membrane; membrane; membrane part
Function: active transmembrane transporter activity; amine transmembrane transporter activity; amino acid transmembrane transporter activity; transmembrane transporter activity; transporter activity
Process: amine transport; amino acid transport; establishment of localization; transmembrane transport; transport